Organism: Desulfovibrio vulgaris str. Miyazaki F
Source: RegPrecise 3
Regulator type: Transcription factor
Regulation mode: activator
Size: 1 genes in 1 operons
Method: comparative genomics reconstruction; positions are relative to the first gene's start codon

Regulated operons:
Operon DvMF_3011
  Sites: TTACGATATATCGTTA at -510 (score 5.7); TTACGAAATTTCGTCA at -497 (score 5.7); CAACGAAATTTCGTTG at -480 (score 5.7)
  DvMF_3011: metal dependent phosphohydrolase

Regulon: DVU2359 regulon
Regulator family: Fis
Regulator locus tag: DvMF_3010
Regulog: DVU2359 - Desulfovibrionales
